MNXR119694: reaction in the MetaNetX namespace

Reaction: 2 S-adenosyl-L-homocysteine (MNXM1102167) + 5 CO2 (MNXM13) + an 8,10-dimethyl-3-oxo-4,6,8-dodecatrienoyl-[acp] (MNXM147883) + 5 NADP(+) (MNXM5) + 6 CoA (MNXM727276) + 4 H2O (WATER) = acetyl-CoA (MNXM1104266) + 5 malonyl-CoA (MNXM1106093) + 2 S-adenosyl-L-methionine (MNXM1363767) + 8 H(+) (MNXM1) + 5 NADPH (MNXM738702) + a soluble [acyl-carrier protein] (MNXM740695)
Mass and charge balanced.
Compounds:
- S-adenosyl-L-homocysteine (MNXM1102167; chebi:57856), C14H20N6O5S, charge 0, SMILES NC1=NC=NC2=C1N=CN2[C@@H]1O[C@H](CSCC[C@H]([NH3+])C(=O)[O-])[C@@H](O)[C@H]1O
- CO2 (MNXM13; chebi:16526), CO2, charge 0, SMILES O=C=O
- an 8,10-dimethyl-3-oxo-4,6,8-dodecatrienoyl-[acp] (MNXM147883; metacycM:CPD-17136), C28H43N3O10PS*2, charge -1, SMILES [*]N[C@@H](COP(=O)([O-])OCC(C)(C)[C@@H](O)C(=O)NCCC(=O)NCCSC(=O)CC(=O)/C=C/C=C/C(C)=C/C(C)CC)C([*])=O
- NADP(+) (MNXM5; chebi:58349), C21H25N7O17P3, charge -3, SMILES NC(=O)C1=CC=C[N+]([C@@H]2O[C@H](COP(=O)([O-])OP(=O)([O-])OC[C@H]3O[C@@H](N4C=NC5=C4N=CN=C5N)[C@H](OP(=O)([O-])[O-])[C@@H]3O)[C@@H](O)[C@H]2O)=C1
- CoA (MNXM727276; chebi:57287), C21H32N7O16P3S, charge -4, SMILES CC(C)(COP(=O)([O-])OP(=O)([O-])OC[C@H]1O[C@@H](N2C=NC3=C2N=CN=C3N)[C@H](O)[C@@H]1OP(=O)([O-])[O-])[C@@H](O)C(=O)NCCC(=O)NCCS
- H2O (WATER; mnx:WATER), H2O, charge 0, SMILES [H]O[H]
- acetyl-CoA (MNXM1104266; chebi:57288), C23H34N7O17P3S, charge -4, SMILES CC(=O)SCCNC(=O)CCNC(=O)[C@H](O)C(C)(C)COP(=O)([O-])OP(=O)([O-])OC[C@H]1O[C@@H](N2C=NC3=C2N=CN=C3N)[C@H](O)[C@@H]1OP(=O)([O-])[O-]
- malonyl-CoA (MNXM1106093; chebi:57384), C24H33N7O19P3S, charge -5, SMILES CC(C)(COP(=O)([O-])OP(=O)([O-])OC[C@H]1O[C@@H](N2C=NC3=C2N=CN=C3N)[C@H](O)[C@@H]1OP(=O)([O-])[O-])[C@@H](O)C(=O)NCCC(=O)NCCSC(=O)CC(=O)[O-]
- S-adenosyl-L-methionine (MNXM1363767; chebi:59789), C15H23N6O5S, charge 1, SMILES C[S+](CC[C@H]([NH3+])C(=O)[O-])C[C@H]1O[C@@H](N2C=NC3=C2N=CN=C3N)[C@H](O)[C@@H]1O
- H(+) (MNXM1; mnx:PROTON), H, charge 1, SMILES [H+]
- NADPH (MNXM738702; chebi:57783), C21H26N7O17P3, charge -4, SMILES NC(=O)C1=CN([C@@H]2O[C@H](COP(=O)([O-])OP(=O)([O-])OC[C@H]3O[C@@H](N4C=NC5=C4N=CN=C5N)[C@H](OP(=O)([O-])[O-])[C@@H]3O)[C@@H](O)[C@H]2O)C=CC1
- a soluble [acyl-carrier protein] (MNXM740695; metacycM:ACP), C14H25N3O8PS*2, charge -1, SMILES [*]N[C@@H](COP(=O)([O-])OCC(C)(C)[C@@H](O)C(=O)NCCC(=O)NCCS)C([*])=O
EC numbers: 2.3.1

The same reaction in each source database:
- MetaCyc RXN-15897: 2 S-adenosyl-L-methionine + 5 malonyl-CoA + acetyl-CoA + a soluble [acyl-carrier protein] + 5 NADPH + 8 H+ => an 8,10-dimethyl-3-oxo-4,6,8-dodecatrienoyl-[acp] + 6 coenzyme A + 2 S-adenosyl-L-homocysteine + 5 CO2 + 4 H2O + 5 NADP+
